Kinetic measurements of one enzymatic reaction
Hordeum vulgare: glucuronate-1-phosphate uridylyltransferase (EC 2.7.7.44). Source: The formation of uridine diphosphate-glucuronic acid in plants. Uridine diphosphate-glucuronic acid pyrophosphorylase from barley seedlings (PMID 5570433).
  forward direction; tissue seedling; rate law Michaelis-Menten; pH 8, 30 °C; Km(D-Glucuronate 1-phosphate) 0.00033 M, concentration(UTP) 0.01 M, concentration(D-Glucuronate 1-phosphate) 0.0025 M
  reverse direction; tissue seedling; rate law Michaelis-Menten; pH 8.2, 30 °C; concentration(Diphosphate) 0.02 M, Keq 2.9, concentration(UDPglucuronate) 0.002 M, Km(UDPglucuronate) 0.0005 M
Pisum sativum: UTP-monosaccharide-1-phosphate uridylyltransferase (EC 2.7.7.64), USP (Q5W915). Source: UDP-sugar pyrophosphorylase with broad substrate specificity toward various monosaccharide 1-phosphates from pea sprouts (PMID 15326166).
  forward direction; tissue sprout; rate law Michaelis-Menten; pH 7, 35 °C; Km(D-Glucuronate 1-phosphate) 0.00048 M, Vmax 0.0011 mol s^-1 g^-1, concentration(D-Glucuronate 1-phosphate) 0.0002 to 0.0028 M, concentration(UTP) 0.001 M

Reaction: UTP + D-Glucuronate 1-phosphate <-> Diphosphate + UDPglucuronate (SABIO-RK)